MNXR107370: L Pipecolateoxygen 1 6 oxidoreductase

Reaction: H(+) + H2O2 + L-1-piperideine-6-carboxylate = L-pipecolate + O2
Mass and charge balanced.
Compounds:
- H(+) (MNXM1; mnx:PROTON), H, charge 1, SMILES [H+]
- H2O2 (MNXM732620; chebi:16240), H2O2, charge 0, SMILES [H]OO[H]
- L-1-piperideine-6-carboxylate (MNXM748; chebi:58769), C6H8NO2, charge -1, SMILES O=C([O-])[C@@H]1CCCC=N1
- L-pipecolate (MNXM684; chebi:61185), C6H11NO2, charge 0, SMILES O=C([O-])[C@@H]1CCCC[NH2+]1
- O2 (MNXM735438; chebi:15379), O2, charge 0, SMILES O=O
EC numbers: 1.5.3.7 (L-pipecolate oxidase)

The same reaction in each source database:
- BiGG LPCOXc (L Pipecolateoxygen 1 6 oxidoreductase): H+ + Hydrogen peroxide + 2,3,4,5-Tetrahydropyridine-2-carboxylate = O2 O2 + L-pipecolic acid; piperidine-2-carboxylic acid
- BiGG LPCOXp (L-pipecolate oxidase, peroxisomal): Hydrogen peroxide + H+ + 2,3,4,5-Tetrahydropyridine-2-carboxylate = O2 O2 + L-pipecolic acid; piperidine-2-carboxylic acid
- KEGG R02204 (L-pipecolate:oxygen 1,6-oxidoreductase): L-Pipecolate + Oxygen <=> (S)-2,3,4,5-Tetrahydropyridine-2-carboxylate + Hydrogen peroxide
- MetaCyc L-PIPECOLATE-OXIDASE-RXN: L-pipecolate + dioxygen => H+ + 1-piperideine 6-carboxylate + hydrogen peroxide
- Rhea 11992: L-pipecolate + O2 = L-1-piperideine-6-carboxylate + H2O2 + H(+)
- SABIO-RK 2176: O2 + L-Pipecolate = H2O2 + 2,3,4,5-Tetrahydropyridine-2-carboxylate
- ModelSEED rxn01580 (L-Pipecolate:oxygen 1,6-oxidoreductase; L-pipecolate oxidase; L-pipecolate:oxygen 1,6-oxidoreductase; L-pipecolic acid oxidase; R02204; pipecolate oxidase): O2 + L-Pipecolate = H2O2 + H+ + delta1-Piperideine-6-L-carboxylate
- ModelSEED rxn20015 (pipecolate oxidase; L-PIPECOLATE-OXIDASE-RXN.e; L-Pipecolate:oxygen 1,6-oxidoreductase; L-pipecolate oxidase; L-pipecolate:oxygen 1,6-oxidoreductase; L-pipecolic acid oxidase): O2 + L-Pipecolate = H2O2 + H+ + delta1-Piperideine-6-L-carboxylate
- ModelSEED rxn20016 (pipecolate oxidase; L-PIPECOLATE-OXIDASE-RXN.x; L-Pipecolate:oxygen 1,6-oxidoreductase; L-pipecolate oxidase; L-pipecolate:oxygen 1,6-oxidoreductase; L-pipecolic acid oxidase): O2 + L-Pipecolate = H2O2 + H+ + delta1-Piperideine-6-L-carboxylate
- VMH LPCOX: O2 + L-pipecolic acid => h + Hydrogen peroxide + 1-piperideine-6-carboxylate
- VMH LPCOXp: L-pipecolic acid + O2 => h + Hydrogen peroxide + 1-piperideine-6-carboxylate
